Caption: Tumor adaptation. (Left panel) In normal cells, the binding of an extracellular growth factor (GF) to its cognate RTK initiates a cascade of activated intermediates (eg, Ras, Raf, MEK), which culminates in cell cycle progression and the orderly enactment of specific transcriptional programs. The signal is quickly dampened by negative feedback loops (eg, Sprouty). Additionally, there are growth factors in the local microenvironment that cannot transmit their growth-promoting signals due to lack of appropriate growth factor receptor expression. (Right panel) In the context of neoplasia, the playing field is markedly different as a result of aberrant expression of receptors that can now bind to available growth factors and activate other signaling pathways (eg, PI3K, Akt), which interact (either positively or negatively) with activated RTK circuits to create inhibitory feedback and positive feed-forward loops. The negative feedback loops in cancer cells are sometimes attenuated by reduced expression of Sprouty (or other inhibitory proteins). Additionally, mutational activation of RTKs or proto-oncogenes (“mut”), as well as loss of tumor suppressor gene (TSG) expression (“loss”), can converge on the same pathways or lead to increased activity of other growth control pathways. Epigenetic reprogramming at the level of chromatin or transcriptional regulation can also lead to deregulated expression of both positive and negative regulators of mitogenic signaling pathways, while changes in mitochondrial function (endoplasmic reticulum stress responses) and cell metabolism could alter the intracellular milieu in which these signaling effectors operate. Lastly, the local microenvironment in cancer is different from that found in normal tissues, with the elaboration of growth factors from stromal elements (eg, cancer-associated immune system cells). These stromal factors influence the activity of signaling effectors and change intracellular pathway wiring in unpredictable ways, resulting in adaptive responses to molecularly targeted treatments and culminating in tumor escape.
Paper: Caddyshack therapeutics: overcoming glioblastoma adaptation. David H Gutmann. Neuro Oncol. 2017 Oct;19(11):1429-1431. PMC5737573, F1
Pathway figure: Overcoming glioblastoma adaptation
